MNXR119167: reaction in the MetaNetX namespace

Reaction: 2-chloroacrylate (MNXM101621) + H2O (WATER) = 2-chloro-2-hydroxypropanoate (MNXM147722)
Mass and charge balanced.
Compounds:
- 2-chloroacrylate (MNXM101621; chebi:73935), C3H2ClO2, charge -1, SMILES C=C(Cl)C(=O)[O-]
- H2O (WATER; mnx:WATER), H2O, charge 0, SMILES [H]O[H]
- 2-chloro-2-hydroxypropanoate (MNXM147722; metacycM:CPD-16051), C3H4ClO3, charge -1, SMILES CC(O)(Cl)C(=O)[O-]
EC numbers: 4.2.1

The same reaction in each source database:
- MetaCyc RXN-15141: 2-chloroacrylate + H2O => 2-chloro-2-hydroxypropanoate
- ModelSEED rxn43978: H2O + 2-Chloroacrylate = 2-chloro-2-hydroxypropanoate
